HBA2 (hemoglobin, alpha 2)
Signalling relations curated in SPIKE. Organism: Homo sapiens.

- Interacts with: PTEN (Y2H) [PMID 16169070]; ATP6AP1 (Y2H) [PMID 16169070]; NAP1L1 (Y2H) [PMID 16169070]; CTSD [PMID 17112520]; HBB (IP) [PMID 16189514]; HBG2 [PMID 881729]